L-tryptophan biosynthesis in Aliivibrio fischeri (strain MJ11) (Vibrio fischeri)

Class: Amino-acid biosynthesis

Sub-pathway: L-tryptophan from chorismate
Step 5 of 5: Tryptophan synthase alpha chain, gene trpA (VFMJ11_1110), UniProt B5FDB6, EC 4.2.1.20
  (1S,2R)-1-C-(indol-3-yl)glycerol 3-phosphate + L-serine = D-glyceraldehyde 3-phosphate + L-tryptophan + H2O [RHEA:10532]
  Function: The alpha subunit is responsible for the aldol cleavage of indoleglycerol phosphate to indole and glyceraldehyde 3-phosphate.
  Evidence for the pathway: by sequence model
Step 5 of 5: Tryptophan synthase beta chain, gene trpB (VFMJ11_1111), UniProt B5FDB7, EC 4.2.1.20
  (1S,2R)-1-C-(indol-3-yl)glycerol 3-phosphate + L-serine = D-glyceraldehyde 3-phosphate + L-tryptophan + H2O [RHEA:10532]
  Cofactors: pyridoxal 5'-phosphate
  Evidence for the pathway: by sequence model
